hyoscyamine (6S)-dioxygenase / 6beta-hydroxyhyoscyamine epoxidase
KEGG ortholog K12692
Symbol: H6H
EC: 1.14.11.11, 1.14.20.13

Reactions catalysed:
* (6S)-Hydroxyhyoscyamine + 2-Oxoglutarate + Oxygen <=> Scopolamine + Succinate + CO2 + H2O (R03737)
* L-Hyoscyamine + 2-Oxoglutarate + Oxygen <=> (6S)-Hydroxyhyoscyamine + Succinate + CO2 (R03812)

Pathways:
* Tropane, piperidine and pyridine alkaloid biosynthesis (map00960)
* Metabolic pathways (map01100)
* Biosynthesis of secondary metabolites (map01110)

Functional classification:
* Enzymes > 1. Oxidoreductases > 1.14  Acting on paired donors, with incorporation or reduction of molecular oxygen > 1.14.11  With 2-oxoglutarate as one donor, and incorporation of one atom of oxygen into each donor > 1.14.11.11  hyoscyamine (6S)-dioxygenase
* Enzymes > 1. Oxidoreductases > 1.14  Acting on paired donors, with incorporation or reduction of molecular oxygen > 1.14.20  With 2-oxoglutarate as one donor, and the other dehydrogenated > 1.14.20.13  6beta-hydroxyhyoscyamine epoxidase

Cross-references:
* GO: 0047998 0047594

References:
* Kanegae T et al. Species-dependent expression of the hyoscyamine 6 beta-hydroxylase gene in the pericycle. Plant Physiol 105:483-90 (1994) PMID:8066129
* Hashimoto T et al. Two-step epoxidation of hyoscyamine to scopolamine is catalyzed by bifunctional hyoscyamine 6 beta-hydroxylase. FEBS Lett 329:35-9 (1993) PMID:8354403
